ajugose biosynthesis I (galactinol-dependent)

Source: MetaCyc pathway diagram

Identifier: PWY-5342

Processes:
1. stachyose + galactinol => myo-inositol + verbascose
   catalysed by: ajugose synthase [multifunctional]
2. galactinol + verbascose => myo-inositol + ajugose
   catalysed by: ajugose synthase [multifunctional]
